Simplified representation of the repair of double-strand breaks
Natural genotypes via genetic engineering. Kevin D. Wells. Proc Natl Acad Sci U S A. 2013 Oct 8;110(41):16295-16296. PMC3799303, Fig. 1

Simplified representation of the repair of double-strand breaks. Sequence-specific endonucleases can be designed to cleave genome targets (represented by scissors). In general, cleaved sites can be rejoined to correct the double-strand break. This cycle can continue until the nuclease is no longer present or until an error occurs during repair that prevents recleavage. Exonuclease activity can truncate the free ends (bases that have been removed are shown in white). When both strands are truncated, deletions can be produced by nonhomologous end-joining (NHEJ). The change in local spacing produces a sequence that cannot be recleaved (Left pathway). If exonuclease activity removes bases from one strand, a gap can be created after NHEJ. The missing bases can be replaced by polymerase activity (Center pathway). Although this process generally proceeds with high fidelity, errors can occur (C > T error shown in red). If homologous DNA is present (shown in green), homology-directed repair (HDR) can result in the introduction of specific modifications (C > T modification shown in red). The result shown here (Right pathway) produces a product that is identical to the error shown for gap repair. After further processing through mismatch repair, the C > T substitution can be corrected or can retain the substitution. In either case, the resulting products may be recleaved. Larger modifications can be made than shown here. In addition, larger repair templates can be used to facilitate homologous recombination.

Candidate Homo sapiens genes, from OCR of the figure and alias matching: RASA1, GATA3, ENG
